Reaction: H2O + Benzoyl-L-arginine-amide <-> NH3 + Benzoyl-L-citrulline-amide (SABIO-RK)
MetaNetX Reaction: MNXR172396

Porphyromonas gingivalis: protein-arginine deiminase (EC 3.5.3.15), PG_1424 (Q9RQJ2). Source: Purification, characterization, and sequence analysis of a potential virulence factor from Porphyromonas gingivalis, peptidylarginine deiminase (PMID 10377098).
  - H2O + Benzoyl-L-arginine-amide => NH3 + Benzoyl-L-citrulline-amide; cofactor FAD, Riboflavin-5-phosphate; pH 8, 37 °C; Vmax 1.283e-06 mol s^-1 g^-1, concentration(Riboflavin-5-phosphate) 2.5e-05 M, Vmax/Km(Benzoyl-L-arginine-amide) 0.0085 l g^-1 s^-1, concentration(FAD) 2.5e-05 M, Km(Benzoyl-L-arginine-amide) 0.000152 M